Clonidine
Bos taurus, Comparative Toxicogenomics Database, MeSH D003000

Clonidine binds to protein:
- NISCH (PMID 24120658)
